TPR: innate immunity interactions
Curated in InnateDB. Organism: Homo sapiens.

CREB1 interacts with TPR (physical association; TPR dna). chromatin immunoprecipitation array, lymphocyte, chronic myeloid leukemia cell line, PMID 18160048